Reaction: O Acetyl L homoserine (MNXM739518) [side 1] = O Acetyl L homoserine (MNXM739518) [side 2]
Mass and charge balanced. Transport between compartments.
Compounds:
- O Acetyl L homoserine (MNXM739518; biggM:achms)

The same reaction in each source database:
- BiGG: O Acetyl L homoserine C6H11NO4 [cytosol] = O Acetyl L homoserine C6H11NO4 [mitochondrion]

Names: ACHMS transport

Source identifiers: BiGG ACHMSt_c
MetaNetX MNXR154199
